EC 3.5.1.1: asparaginase (BRENDA) (part 8 of 10)
Reaction: L-asparagine + H2O = L-aspartate + NH3

Protein in Cupriavidus necator: studied in [Wriston 1973]; NRRL B-2804 [Kumar 2010]
Substrates and products in Cupriavidus necator: L-Asn + H2O -> L-Asp + NH3 [Wriston 1973]; L-Gln + H2O -> ? [Wriston 1973]; L-asparagine + H2O -> L-aspartate + NH3 [Kumar 2010]
KM in Cupriavidus necator: 0.03 mM for Asn [Wriston 1973]; 0.04 mM for L-Gln [Wriston 1973]
Specific activity in Cupriavidus necator: 1.99 µmol/min/mg (Wautersia eutropha grown on medium containing L-asparagine, localized in the periplasm, 37°C, pH 8.6) [Kumar 2010]; 3.63 µmol/min/mg (Wautersia eutropha grown on medium containing glucose + L-asparagine, localized in the periplasm, 37°C, pH 8.6) [Kumar 2010]; 5.41 µmol/min/mg (Wautersia eutropha grown on medium containing glucose, localized in the periplasm, 37°C, pH 8.6) [Kumar 2010]; 7.48 µmol/min/mg (Wautersia eutropha grown on medium containing glucose, localized in the cytoplasm, 37°C, pH 8.6) [Kumar 2010]; 15.36 µmol/min/mg (Wautersia eutropha grown on medium containing L-asparagine, localized in the cytoplasm, 37°C, pH 8.6) [Kumar 2010]; 18.29 µmol/min/mg (Wautersia eutropha grown on medium containing glucose + L-asparagine, localized in the cytoplasm, 37°C, pH 8.6) [Kumar 2010]
Localisation in Cupriavidus necator: cytoplasm (study of the subcelluar distribution of L-asparaginase in various strains) [Kumar 2010]; periplasm (study of the subcelluar distribution of L-asparaginase in various strains) [Kumar 2010]
Source tissue in Cupriavidus necator: culture condition:D-glucose-grown cell (study of the effect of various carbon sources on pH of the broth and L-asparaginase production) [Kumar 2010]; culture condition:D-glucose-L-asparagine-grown cell (study of the effect of various carbon sources on pH of the broth and L-asparaginase production) [Kumar 2010]; culture condition:L-asparagine-grown cell (study of the effect of various carbon sources on pH of the broth and L-asparaginase production) [Kumar 2010]
Molecular weight in Cupriavidus necator: 150000 Da (ultracentrifugation) [Wriston 1973]

Protein in Tetrahymena thermophila: studied in [Tsavdaridis 1994]
Substrates and products in Tetrahymena thermophila: L-Asn + H2O -> L-Asp + NH3 [Tsavdaridis 1994]
Metals and ions in Tetrahymena thermophila: Ca2+ (5 mM, 40-45% activation of L-asparaginase I and II) [Tsavdaridis 1994]; Mg2+ (5-10% activation) [Tsavdaridis 1994]
Activators (+) in Tetrahymena thermophila: albumin (0.1 mg/ml, 3fold activation of L-asparaginase II) [Tsavdaridis 1994]; sorbitol (30% w/v, activates more than 10fold) [Tsavdaridis 1994]
Inhibitors (-) in Tetrahymena thermophila: Phospholipase C [Tsavdaridis 1994]
KM in Tetrahymena thermophila: 4.1 mM for L-Asn (asparaginase I and II) [Tsavdaridis 1994]
Specific activity in Tetrahymena thermophila: 36.1 µmol/min/mg [Tsavdaridis 1994]; 59.6 µmol/min/mg [Tsavdaridis 1994]
Localisation in Tetrahymena thermophila: rough endoplasmic reticulum [Tsavdaridis 1994]
Subunits in Tetrahymena thermophila: x * 93000, L-asparaginase II, SDS-PAGE [Tsavdaridis 1994]; x * 50000, L-asparaginase I, SDS-PAGE [Tsavdaridis 1994]
Molecular weight in Tetrahymena thermophila: 50000 Da (x * 50000, L-asparaginase I, SDS-PAGE) [Tsavdaridis 1994]; 93000 Da (x * 93000, L-asparaginase II, SDS-PAGE) [Tsavdaridis 1994]; 200000 Da (L-asparaginase II, gel filtration) [Tsavdaridis 1994]; 1000000 Da (L-asparaginase I, gel filtration) [Tsavdaridis 1994]
pH optimum in Tetrahymena thermophila: 8.6 (L-asparaginase I and II) [Tsavdaridis 1994]
Purification in Tetrahymena thermophila: L-asparaginase I and II [Tsavdaridis 1994]

Protein in Aspergillus niger: studied in [Wriston 1973, Mishra 2006, Verma 2007, Dias 2019]
Substrates and products in Aspergillus niger: L-Asn + H2O -> L-Asp + NH3 [Wriston 1973]; L-asparagine + H2O -> L-aspartate + NH3 [Dias 2019]; L-glutamine is a poor substrate [Dias 2019]
Metals and ions in Aspergillus niger: Mn2+ (activation) [Dias 2019]
Inhibitors (-) in Aspergillus niger: Cu2+ (10 mM) [Dias 2019]; iodoacetamide [Dias 2019]; not inhibitory: high NaCl conditions [Dias 2019]; p-chloromercuribenzoate [Dias 2019]
KM in Aspergillus niger: 1.41 mM for L-asparagine (pH 8.0, 40°C) [Dias 2019]
Specific activity in Aspergillus niger: 0.82 µmol/min/mg [Mishra 2006]
Function in Aspergillus niger: physiological function (comparison of native L-asparaginases from Aspergillus strains) [Dias 2019]
Source tissue in Aspergillus niger: production of high levels of L-asparaginase in solid state fermentation, using agro-wastes from three leguminous crops (bran of Cajanus cajan, Phaseolus mungo, and Glycine max) [Verma 2007]
pH range in Aspergillus niger: 5-8 [Dias 2019]
Temperature optimum in Aspergillus niger: 40-50 °C [Dias 2019]
pH stability in Aspergillus niger: 5-8 [Dias 2019]
Thermal stability in Aspergillus niger: 50 °C (stable for 60 min) [Dias 2019]
Application in Aspergillus niger: medicine (L-asparaginase is an anticancer agent. Developing an asparaginase production process based on bran of Glycine max as a substrate in solid state fermentation is economically attractive as it is a cheap and readily available raw material in agriculture-based countries) [Mishra 2006]

Protein in Mucor sp.: studied in [Mohapatra 1997]
Substrates and products in Mucor sp.: L-Asn + H2O -> L-Asp + NH3 [Mohapatra 1997]
Metals and ions in Mucor sp.: Na+ (maximal activity at 2% NaCl) [Mohapatra 1997]
Inhibitors (-) in Mucor sp.: Ca2+ (25 mM, 26% loss of activity) [Mohapatra 1997]; Cu2+ (20 mM, 44% inhibition) [Mohapatra 1997]; EDTA (strong) [Mohapatra 1997]; Mn2+ (20 mM, 50% inhibition) [Mohapatra 1997]; NaCl (above 4%) [Mohapatra 1997]; Zn2+ (25 mM, 25% inhibition) [Mohapatra 1997]
Ki in Mucor sp.: 20 mM for Mn2+ [Mohapatra 1997]
KM in Mucor sp.: 6.7 mM for L-Asn [Mohapatra 1997]
Localisation in Mucor sp.: extracellular [Mohapatra 1997]
pH optimum in Mucor sp.: 5 [Mohapatra 1997]
pH range in Mucor sp.: 4-8 (pH 4.0: about 40% of maximal activity, pH 8.0: about 30% of maximal activity) [Mohapatra 1997]
Temperature optimum in Mucor sp.: 50 °C [Mohapatra 1997]
Thermal stability in Mucor sp.: 50 °C (half-life: 60 min) [Mohapatra 1997]; 60 °C (half-life: 15 min) [Mohapatra 1997]
Purification in Mucor sp.: partial [Mohapatra 1997]

Protein in Vibrio cholerae: studied in [Radha 2018]
Substrates and products in Vibrio cholerae: L-asparagine + H2O -> L-aspartate + NH3 [Radha 2018]; no L-glutaminase activity [Radha 2018]
KM in Vibrio cholerae: 1.1 mM for L-asparagine (pH 7.0, 37°C) [Radha 2018]
kcat in Vibrio cholerae: 4424 s-1 for L-asparagine (pH 7.0, 37°C) [Radha 2018]
Specific activity in Vibrio cholerae: 2120 µmol/min/mg (pH 7.0, 37°C) [Radha 2018]
Subunits in Vibrio cholerae: tetramer (4 * 36600, SDS-PAGE) [Radha 2018]
Molecular weight in Vibrio cholerae: 132000 Da (gel filtration) [Radha 2018]
pH optimum in Vibrio cholerae: 7 [Radha 2018]
pH range in Vibrio cholerae: 5-10 [Radha 2018]
Temperature optimum in Vibrio cholerae: 37 °C [Radha 2018]
Temperature range in Vibrio cholerae: 5-45 °C (above 45°C sharp decline in activity) [Radha 2018]
Thermal stability in Vibrio cholerae: 30 °C (half-life 4157 min) [Radha 2018]; 40 °C (half-life 751 min) [Radha 2018]; 45 °C (half-life 13.6 min) [Radha 2018]; 50 °C (half-life 2.4 min) [Radha 2018]
Cloning in Vibrio cholerae: expression in Escherichia coli [Radha 2018]
Purification in Vibrio cholerae: recombinant protein [Radha 2018]

Protein in Streptomyces sp.: marine actinomycetes, soil isolate S1, S2, S3, S4, S5, S6, S8. K2, K4, K5, and K8, whereof S3, S4 and S6 are designated as Streptomyces spp. [Saleem Basha 2009]
Substrates and products in Streptomyces sp.: L-asparagine + H2O -> L-aspartate + NH3 [Saleem Basha 2009]
Metals and ions in Streptomyces sp.: Cu2+ (inhibits enzyme, 1, 3, and 10 mM tested) [Saleem Basha 2009]; EDTA (inhibits enzyme, 1, 3, and 10 mM tested) [Saleem Basha 2009]; Mn2+ (activates enzyme, 1, 3, and 10 mM tested) [Saleem Basha 2009]; Zn2+ (inhibits enzyme, 1, 3, and 10 mM tested) [Saleem Basha 2009]
KM in Streptomyces sp.: 0.024 mM for L-asparagine (pH 8.6, 37°C) [Saleem Basha 2009]
Specific activity in Streptomyces sp.: 662.6 µmol/min/mg (purified enzyme, 37°C, pH 8.6) [Saleem Basha 2009]
Source tissue in Streptomyces sp.: soil (sediment samples obtained from Tamilnadu and Kerala in India, production of the enzyme in three different media, solid-State media, tryptone glucose yeast extract, and tryptone fructose yeast extract broth. 10 isolates (S1, S2, S3, S4, S5, S6, S8. K2, K4, K5, and K8), only S3, S4 and K8 show L-asparaginase activity) [Saleem Basha 2009]
pH optimum in Streptomyces sp.: 7.5 (maximum activity between pH 7.0 and 8.0 with 80% activity at physiological pH) [Saleem Basha 2009]
pH range in Streptomyces sp.: 5-10 (20 U/ml enzyme activity at pH 5 and 10) [Saleem Basha 2009]; 8.6 (assay at) [Saleem Basha 2009]
Temperature optimum in Streptomyces sp.: 37 °C (assay at) [Saleem Basha 2009]; 50 °C [Saleem Basha 2009]
Temperature range in Streptomyces sp.: 30-75 °C (ca. 30 U/ml at 30°C and 75°C) [Saleem Basha 2009]
Purification in Streptomyces sp.: to homogeneity by ammonium sulfate precipitation, dialysis, gel filtration on Sephadex G-100 and SDS-PAGE [Saleem Basha 2009]
Names used in Streptomyces sp.: L-asparaginase [Saleem Basha 2009]

Protein in Talaromyces pinophilus: studied in [Krishnapura 2016]
Substrates and products in Talaromyces pinophilus: L-asparagine + H2O -> L-aspartate + NH3 [Krishnapura 2016]; L-glutamine + H2O -> L-glutamate + NH3 (reaction of EC 3.5.1.2) [Krishnapura 2016]
Activators (+) in Talaromyces pinophilus: dithiothreitol (0.5 mM, 12% increase in activity) [Krishnapura 2016]
Inhibitors (-) in Talaromyces pinophilus: Ca2+ (10 mM, 90% residual activity) [Krishnapura 2016]; Cu2+ (10 mM, 92% residual activity) [Krishnapura 2016]; SDS (10 mM, 30% residual activity) [Krishnapura 2016]
KM in Talaromyces pinophilus: 6.4 mM for L-asparagine (pH 8.0, 37°C) [Krishnapura 2016]
kcat in Talaromyces pinophilus: 286.3 s-1 for L-asparagine (pH 8.0, 37°C) [Krishnapura 2016]
Specific activity in Talaromyces pinophilus: 23.7 µmol/min/mg (substrate L-glutamine, pH 8.0, 37°C) [Krishnapura 2016]; 145 µmol/min/mg (substrate L-asparagine, pH 8.0, 37°C) [Krishnapura 2016]
Subunits in Talaromyces pinophilus: dimer (1 * 62000 + 1 * 39000, SDS-PAGE) [Krishnapura 2016]
Molecular weight in Talaromyces pinophilus: 101000 Da (PAGE) [Krishnapura 2016]
pH optimum in Talaromyces pinophilus: 8 [Krishnapura 2016]
Temperature optimum in Talaromyces pinophilus: 28 °C [Krishnapura 2016]
Temperature range in Talaromyces pinophilus: 26-37 °C [Krishnapura 2016]
Purification in Talaromyces pinophilus: partial [Krishnapura 2016]

Protein in Actinomycetales bacterium: partial [Dash 2016]
Substrates and products in Actinomycetales bacterium: L-asparagine + H2O -> L-aspartate + NH3 [Dash 2016]
Activators (+) in Actinomycetales bacterium: dithiothreitol (10 mM, 116% of initial activity) [Dash 2016]
Inhibitors (-) in Actinomycetales bacterium: Ba2+ (10 mM, 12% residual activity) [Dash 2016]; Ca2+ (10 mM, 28% residual activity) [Dash 2016]; Cu2+ (10 mM, 23% residual activity) [Dash 2016]; Fe2+ (10 mM, 44% residual activity) [Dash 2016]; Hg2+ (10 mM, 33% residual activity) [Dash 2016]; Li+ (10 mM, 17% residual activity) [Dash 2016]; not inhibitory: EDTA at 1-50 mM [Dash 2016]; Zn2+ (10 mM, 34% residual activity) [Dash 2016]
KM in Actinomycetales bacterium: 0.0009 mM for L-asparagine (pH not specified in the publication, temperature not specified in the publication) [Dash 2016]
Specific activity in Actinomycetales bacterium: 204 µmol/min/mg (pH not specified in the publication, temperature not specified in the publication) [Dash 2016]
Subunits in Actinomycetales bacterium: x * 57000, SDS-PAGE [Dash 2016]
pH optimum in Actinomycetales bacterium: 10 [Dash 2016]
pH stability in Actinomycetales bacterium: 7-9 [Dash 2016]
Application in Actinomycetales bacterium: synthesis (production and optimization of growth conditions results in submerged fermentation in modified M9 medium with yeast extract and fructose as carbon and nitrogen sources, respectively, at pH 8.0, incubated for 120 h at 30°C) [Dash 2016]

Protein in Paenibacillus barengoltzii: A0A0C5GVW3 [Shi 2017]
Substrates and products in Paenibacillus barengoltzii: L-asparagine + H2O -> L-aspartate + NH3 [Shi 2017]; enzyme exhibits strict substrate specificity towards L-asparagine, with trace activity towards L-glutamine [Shi 2017]
Metals and ions in Paenibacillus barengoltzii: Fe3+ (1 mM, 117% of initial activity) [Shi 2017]
Inhibitors (-) in Paenibacillus barengoltzii: 2-mercaptoethanol (1 mM, 31.3% residual activity) [Shi 2017]; Cu2+ (1 mM, no residual activity) [Shi 2017]; EDTA (1 mM, 13.9% residual activity) [Shi 2017]; Hg2+ (1 mM, no residual activity) [Shi 2017]; Zn2+ (1 mM, 40.1% residual activity) [Shi 2017]
KM in Paenibacillus barengoltzii: 3.6 mM for L-asparagine (pH 8.5, 45°C) [Shi 2017]
Specific activity in Paenibacillus barengoltzii: 35.2 µmol/min/mg (pH 8.5, 45°C) [Shi 2017]
pH optimum in Paenibacillus barengoltzii: 8.5 [Shi 2017]
Temperature optimum in Paenibacillus barengoltzii: 45 °C [Shi 2017]
pH stability in Paenibacillus barengoltzii: 5.5-10 [Shi 2017]
Thermal stability in Paenibacillus barengoltzii: 55 °C (stable below) [Shi 2017]
Application in Paenibacillus barengoltzii: food industry (pretreatment of potato chips and mooncakes with Asnase significantly decreases their acrylamide by 86% and 52%, respectively) [Shi 2017]

Protein in Pyrococcus horikoshii: studied in [Yao 2005, Michalska 2006b, Dumina 2023]
Reaction and mechanism in Pyrococcus horikoshii: L-asparagine + H2O = L-aspartate + NH3 (active site structure with a flexible loop that is stabilized by a beta-hairpin formation and intracellular interaction with the alpha-helical region, modelling) [Yao 2005]
Natural substrates and products in Pyrococcus horikoshii: L-asparagine + H2O -> L-aspartate + NH3 [Yao 2005, Dumina 2023]
Localisation in Pyrococcus horikoshii: cytosol [Yao 2005]
Subunits in Pyrococcus horikoshii: dimer (homodimer, crystal structure) [Yao 2005]; homodimer [Michalska 2006b, Dumina 2023]
Crystal structure in Pyrococcus horikoshii: purified recombinant enzyme, hanging drop vapour diffusion method, 0.002 ml or protein solution is mixed with 0.001 ml reservoir solution containing 0.1 M Tris-HCl, pH 8.5, 12% v/v PEG 400, and 30 mM NaCl, soaking of crystals in 25% v/v PEG 400 and flash-cooling, X-ray difraction structure determination and analysis at 2.16 A resolution [Yao 2005]
Cloning in Pyrococcus horikoshii: gene PH0066, expression in Escherichia coli strain BL21 [Yao 2005]
Purification in Pyrococcus horikoshii: recombinant PhA from Escherichia coli strain BL21 by anion exchange chromatography and gel filtration, followed by hydrophobic interaction chromatography and ultrafiltration [Yao 2005]
Names used in Pyrococcus horikoshii: L-asparagine aminohydrolase [Yao 2005]; PhA [Yao 2005]; type I L-asparaginase [Yao 2005]; L-ASNase [Dumina 2023]; L-asparaginase [Dumina 2023]; L-asparagine amidohydrolase [Dumina 2023]

Protein in Phaseolus vulgaris: studied in [Mohamed 2015]
Substrates and products in Phaseolus vulgaris: L-asparagine + H2O -> L-aspartate + NH3 [Mohamed 2015]; poor substrates: D-asparagine, L-aspartic acid, and L-glutamic acid. No substrate: L-glutamine [Mohamed 2015]
Metals and ions in Phaseolus vulgaris: Ca2+ (10 mM, 110% of initial activity) [Mohamed 2015]; K+ (10 mM, 150% of initial activity) [Mohamed 2015]
Inhibitors (-) in Phaseolus vulgaris: EDTA (10 mM, 62% residual activity) [Mohamed 2015]; Hg2+ (10 mM, 33% residual activity) [Mohamed 2015]
KM in Phaseolus vulgaris: 6.72 mM for L-asparagine (pH 8.0, 37°C) [Mohamed 2015]
Specific activity in Phaseolus vulgaris: 846 µmol/min/mg (pH 8.0, 37°C) [Mohamed 2015]
Source tissue in Phaseolus vulgaris: seed [Mohamed 2015]
Subunits in Phaseolus vulgaris: monomer (1 * 79000, SDS-PAGE) [Mohamed 2015]
Molecular weight in Phaseolus vulgaris: 79000 Da (gel filtration) [Mohamed 2015]
pH optimum in Phaseolus vulgaris: 8 [Mohamed 2015]
pH range in Phaseolus vulgaris: 6-9 (more than 50% of maximum activity) [Mohamed 2015]
Temperature optimum in Phaseolus vulgaris: 37 °C [Mohamed 2015]

Protein in Erwinia aroidea: studied in [Wriston 1973, Wriston 1971]; NRRL B-138 [Liu 1972]; NRR LB-138 [Verma 2007]
Substrates and products in Erwinia aroidea: L-Asn + H2O -> L-Asp + NH3 [Wriston 1973, Liu 1972, Wriston 1971]; enzyme has antitumor activity [Wriston 1971]
KM in Erwinia aroidea: 3 mM for L-Asn [Wriston 1973]
Specific activity in Erwinia aroidea: 256 µmol/min/mg [Liu 1972]
Localisation in Erwinia aroidea: intracellular (localized external to the cytoplasmic membrane) [Liu 1972]
Molecular weight in Erwinia aroidea: 108000 Da (gel filtration) [Liu 1972]
pH optimum in Erwinia aroidea: 9-9.5 [Liu 1972]; 7.5 [Wriston 1971]
Temperature optimum in Erwinia aroidea: 41 °C [Liu 1972]
Temperature range in Erwinia aroidea: 41-50 °C (41°C: optimum, 50°C: 90% of maximal activity) [Liu 1972]
Application in Erwinia aroidea: medicine (enzyme has antitumor activity) [Wriston 1971]

Protein in Pseudomonas chlororaphis subsp. aurantiaca: studied in [Lebedeva 1995]
Natural substrates and products in Pseudomonas chlororaphis subsp. aurantiaca: L-Asn + H2O -> L-Asp + NH3 [Lebedeva 1995]; L-Gln + H2O -> L-Glu + NH3 [Lebedeva 1995]
Inhibitors (-) in Pseudomonas chlororaphis subsp. aurantiaca: 6-diazo-5-oxo-L-norleucine [Lebedeva 1995]; L-aspartate (competitive) [Lebedeva 1995]; L-glutamate (competitive) [Lebedeva 1995]; O-(diazoacetyl)-L-serine [Lebedeva 1995]
KM in Pseudomonas chlororaphis subsp. aurantiaca: 0.005 mM for L-Gln [Lebedeva 1995]; 0.006 mM for L-Asn [Lebedeva 1995]
Subunits in Pseudomonas chlororaphis subsp. aurantiaca: tetramer (4 * 37000) [Lebedeva 1995]
Molecular weight in Pseudomonas chlororaphis subsp. aurantiaca: 37000 Da (4 * 37000) [Lebedeva 1995]; 148000 Da [Lebedeva 1995]
pH stability in Pseudomonas chlororaphis subsp. aurantiaca: 6.8-8 (pH range for highest stability) [Lebedeva 1995]
Names used in Pseudomonas chlororaphis subsp. aurantiaca: glutamine-(asparagin-)ase [Lebedeva 1995]

Protein in unidentified proteobacterium: Enterobacteriaceae, bacterium isolated from cow dung, gene ansB [Vidya 2012]
Natural substrates and products in unidentified proteobacterium: L-asparagine + H2O -> L-aspartate + NH3 [Vidya 2012]
KM in unidentified proteobacterium: 0.89 mM for L-asparagine (pH 7.0, 37°C, recombinant enzyme) [Vidya 2012]
Subunits in unidentified proteobacterium: oligomer (x * 36000, recombinant His6-tagged enzyme, SDS-PAGE) [Vidya 2012]
Molecular weight in unidentified proteobacterium: 36000 Da (x * 36000, recombinant His6-tagged enzyme, SDS-PAGE) [Vidya 2012]; 150000 Da (about, native PAGE) [Vidya 2012]
pH optimum in unidentified proteobacterium: 6-7 [Vidya 2012]
pH range in unidentified proteobacterium: 5.5-9 (activity range, profile overview) [Vidya 2012]
Temperature optimum in unidentified proteobacterium: 30-37 °C [Vidya 2012]
Temperature range in unidentified proteobacterium: 30-70 °C (activity range, sharp decrease in activity above 37°C) [Vidya 2012]
Thermal stability in unidentified proteobacterium: 50 °C (the purified recombinant enzyme retains 38% of its initial activity after 10 min, 33% after 30 and 45 min, and 28% after 60 min of incubation) [Vidya 2012]
Cloning in unidentified proteobacterium: gene ansB, cloning in Escherichia coli strain DH5alpha and expression as His6-tagged protein in Escherichia coli strain BL21(DE3) [Vidya 2012]
Purification in unidentified proteobacterium: recombinant soluble His6-tagged enzyme from Escherichia coli strain BL21(DE3) by nickel affinity chromatography and dialysis [Vidya 2012]
Names used in unidentified proteobacterium: L-asparaginase II [Vidya 2012]

Protein in Penicillium cyclopium: studied in [Shafei 2015]
Substrates and products in Penicillium cyclopium: L-asparagine + H2O -> L-aspartate + NH3 [Shafei 2015]
Inhibitors (-) in Penicillium cyclopium: EDTA (3 mM, 45.8% residual activity) [Shafei 2015]; Fe3+ (3 mM, 50.3% residual activity) [Shafei 2015]; Hg2+ (3 mM, no residual activity) [Shafei 2015]; Mn2+ (3 mM, 60.4% residual activity) [Shafei 2015]
KM in Penicillium cyclopium: 0.3 mM for L-asparagine (pH 8.0, 37°C) [Shafei 2015]
Subunits in Penicillium cyclopium: x * 55000, SDS-PAGE [Shafei 2015]
pH optimum in Penicillium cyclopium: 8 [Shafei 2015]
Temperature optimum in Penicillium cyclopium: 37 °C [Shafei 2015]
Thermal stability in Penicillium cyclopium: 30 °C (30 min, no loss of activity) [Shafei 2015]; 50 °C (60 min, about 25% loss of activity) [Shafei 2015]
Application in Penicillium cyclopium: food industry (addition of partially purified L-asparaginase to potato products followed by incubation of the mixture at 37°C for 30 min leads to 92% reduction of acrylamide content) [Shafei 2015]; medicine (the purified enzyme inhibits the growth of human cell lines Hep-G2, MCF-7 and PC-3 with IC50 values of 14 microg/ml, 12.5 microg/ml and 37 microg/ml, respectively) [Shafei 2015]

Protein in Lupinus luteus: studied in [Wriston 1973, Michalska 2006a, Michalska 2006b]
Reaction and mechanism in Lupinus luteus: L-asparagine + H2O = L-aspartate + NH3 (active site structure involving Thr193, autocatalytic activation mechanism involving Thr193) [Michalska 2006a]
Natural substrates and products in Lupinus luteus: L-asparagine + H2O -> L-aspartate + NH3 [Michalska 2006a]
Substrates and products in Lupinus luteus: L-Asn + H2O -> L-Asp + NH3 [Wriston 1973]; the enzyme performs autocatalytic activation, overview [Michalska 2006a]
Metals and ions in Lupinus luteus: Na+ (probably, metal binding loop structure involving Leu59, Glu60, Ile62, Phe65, Ala67, and Ile69, overview) [Michalska 2006a]
Activators (+) in Lupinus luteus: the enzyme performs autocatalytic activation [Michalska 2006a]
Subunits in Lupinus luteus: tetramer ((alphabeta)2, a dimer of heterodimers, quarternary structure, crystal structure, overview) [Michalska 2006a]
Crystal structure in Lupinus luteus: purified recombinant enzyme, protein solution at 10 mg/ml is mixed in 2:1 ratio with a solution containing 25% w/v PEG 4000, 100 mM HEPES, pH 6.5, and 200 mM MgCl2, incubation overnight at room temperature, the precipitate is centrifuged and the supernatant is diluted 1:1 with water, was used for hanging-drop vapor diffusion, 0.003 ml solution is mixed with 0.001 ml of reservoir solution containing 20% PEG 4000, 100 mM HEPES, pH 6.5, and 200 mM MgCl2, 200 mM MgCl2, streak-seeding with nuclei, room temperature, one day, X-ray diffraction structure determination and analysis at 2.6 A resolution, structure modelling [Michalska 2006a]
Cloning in Lupinus luteus: expression of His-tagged enzyme [Michalska 2006a]
Purification in Lupinus luteus: recombinant His-tagged enzyme, removal of His-tag by thrombin, anion exchange chromatography and gel filtration [Michalska 2006a]
Names used in Lupinus luteus: L-asparaginase [Michalska 2006a]; potassium-independent L-asparaginase [Michalska 2006b]

Protein in Bacillus sp. (in: Bacteria): studied in [Rahimzadeh 2016]
Substrates and products in Bacillus sp. (in: Bacteria): L-asparagine + H2O -> L-aspartate + NH3 [Rahimzadeh 2016]
KM in Bacillus sp. (in: Bacteria): 3.3 mM for L-asparagine (pH 7.2, 37°C) [Rahimzadeh 2016]; 23.8 mM for L-asparagine (pH 7.2, 37°C) [Rahimzadeh 2016]
Expression in Bacillus sp. (in: Bacteria): up-regulated (maximum productivity is obtained with asparagine as the nitrogen source at pH 7 and 48 h after cultivation) [Rahimzadeh 2016]
Subunits in Bacillus sp. (in: Bacteria): x * 25000, SDS-PAGE [Rahimzadeh 2016]; x * 30000, SDS-PAGE [Rahimzadeh 2016]
pH optimum in Bacillus sp. (in: Bacteria): 6 [Rahimzadeh 2016]; 7 [Rahimzadeh 2016]
Temperature optimum in Bacillus sp. (in: Bacteria): 37 °C [Rahimzadeh 2016]; 40 °C [Rahimzadeh 2016]
Thermal stability in Bacillus sp. (in: Bacteria): 37 °C (half-life 34.6 min) [Rahimzadeh 2016]; 37 °C (half-life 69 min) [Rahimzadeh 2016]

Protein in Pyrococcus yayanosii: studied in [Dumina 2023]
Natural substrates and products in Pyrococcus yayanosii: L-asparagine + H2O -> L-aspartate + NH3 [Dumina 2023]
KM in Pyrococcus yayanosii: 6.5 mM for L-asparagine (pH and temperature not specified in the publication) [Dumina 2023]
Variants in Pyrococcus yayanosii: D51G (the mutant shows reduced activity compared to the wild type enzyme) [Dumina 2023]; K298L (the mutant shows wild type activity) [Dumina 2023]
Subunits in Pyrococcus yayanosii: homodimer [Dumina 2023]
Temperature optimum in Pyrococcus yayanosii: 95 °C [Dumina 2023]
Thermal stability in Pyrococcus yayanosii: 70-95 °C (at 70, 80, 85, 90, 95°C, the enzyme retains 57%, 50%, 47%, 40%, and 35% of its activity after 2 h of exposure, respectively. The enzyme has a half-life of 105 min at 85°C) [Dumina 2023]
Names used in Pyrococcus yayanosii: AIII [Dumina 2023]; L-ASNase [Dumina 2023]; L-asparaginase [Dumina 2023]; L-asparagine amidohydrolase [Dumina 2023]

Protein in Sphagnum fallax: studied in [Heeschen 1996, Verma 2007]
Substrates and products in Sphagnum fallax: L-Asn + H2O -> L-Asp + NH3 [Heeschen 1996]
KM in Sphagnum fallax: 6.2 mM for L-Asn (L-asparaginase 2) [Heeschen 1996]; 7.4 mM for L-Asn (L-asparaginase 1) [Heeschen 1996]
Localisation in Sphagnum fallax: cytosol [Heeschen 1996]
Subunits in Sphagnum fallax: tetramer (4 * 34500, SDS-PAGE) [Heeschen 1996]
Molecular weight in Sphagnum fallax: 34500 Da (4 * 34500, SDS-PAGE) [Heeschen 1996]; 126000 Da (gel filtration) [Heeschen 1996]; 120000 Da [Verma 2007]
pH optimum in Sphagnum fallax: 8.2 [Heeschen 1996, Verma 2007]
Purification in Sphagnum fallax: L-asparaginase 1 and 2 [Heeschen 1996]

Protein in Withania somnifera: studied in [Oza 2009]
Substrates and products in Withania somnifera: L-asparagine + H2O -> L-aspartic acid + NH3 [Oza 2009]
KM in Withania somnifera: 0.061 mM for L-asparagine [Oza 2009]
kcat in Withania somnifera: 178.6 s-1 for L-asparagine [Oza 2009]
Specific activity in Withania somnifera: 1893 µmol/min/mg [Oza 2009]
Subunits in Withania somnifera: homodimer (2 * 36000, SDS-PAGE, gel filtration) [Oza 2009]
Molecular weight in Withania somnifera: 36000 Da (2 * 36000, SDS-PAGE, gel filtration) [Oza 2009]; 72000 Da (gel filtration, PAGE) [Oza 2009]
pH optimum in Withania somnifera: 8.5 [Oza 2009]
Temperature optimum in Withania somnifera: 37 °C [Oza 2009]
Names used in Withania somnifera: asparaginase [Oza 2009]

Protein in Streptomyces gulbargensis: studied in [Amena 2010]
Substrates and products in Streptomyces gulbargensis: L-asparagine + H2O -> L-aspartate + NH3 [Amena 2010]
Specific activity in Streptomyces gulbargensis: 2053 µmol/min/mg (pH 8.5, 40°C) [Amena 2010]
Molecular weight in Streptomyces gulbargensis: 85000 Da [Amena 2010]
pH optimum in Streptomyces gulbargensis: 9 [Amena 2010]
pH range in Streptomyces gulbargensis: 7-10 (80% of the activity in the pH-range of 7-10) [Amena 2010]
Temperature optimum in Streptomyces gulbargensis: 40 °C [Amena 2010]
pH stability in Streptomyces gulbargensis: the enzyme is more stable at the alkaline pH than at the acidic one and it retains 55% of the activity at 80°C for 60 min. 80% of the activity in the pH-range of 7-10. Overview of effect of various pH and temperature on L-asparaginase production [Amena 2010]
Thermal stability in Streptomyces gulbargensis: 80 °C (the enzyme retains 55% of the activity at 80°C for 60 min in alkaline pH. Overview of effect of various pH and temperature on L-asparaginase production) [Amena 2010]
Purification in Streptomyces gulbargensis: 82.12fold using ammonium sulfate precipitation, gel filtration on Sephacryl and CM Sephadex C-50 gel filtration, 32% yield [Amena 2010]
Names used in Streptomyces gulbargensis: L-asparaginase [Amena 2010]

References:
[Wriston 1973] Wriston, J.C.; Yellin, T.O. L-Asparaginase: a review (1973), Adv. Enzymol. Relat. Areas Mol. Biol., 39, 185-248.
[Liu 1972] Liu, F.S.; Zajic, J.E. Purification and properties of L-asparaginase of Erwinia aroideae (1972), Can. J. Microbiol., 18, 1953-1957.
[Wriston 1971] Wriston, J.C. L-Asparaginase (1971), The Enzymes, 3rd Ed. (Boyer, P. D. , ed. ), 4, 101-121.
[Heeschen 1996] Heeschen, V.; Matlok, J.; Schrader, S.; Rudolph, H. Asparagine catabolism in bryophytes: purification and characterization of two L-asparaginase isoforms from Sphagnum fallax (1996), Physiol. Plant., 97, 402-410.
[Mohapatra 1997] Mohapatra, B.R.; Bajpuji, M.; Banerjee, U.C. Production and properties of L-asparaginase from Mucor species associated with a marine sponge (Spirastrella sp.) (1997), Cytobios, 92, 165-173.
[Tsavdaridis 1994] Tsavdaridis, I.K.; Triantafillidou, D.C.; Kyriakidis, D.A. Two forms of L-asparaginase in Tetrahymena thermophila (1994), Biochem. Mol. Biol. Int., 32, 67-77.
[Lebedeva 1995] Lebedeva, Z.I.; Berezov, T.T. Molecular and catalytic properties of bacterial glutamin-(asparagin-)ase (1995), Vestn. Ross. Akad. Med. Nauk, 2, 57-61.
[Yao 2005] Yao, M.; Yasutake, Y.; Morita, H.; Tanaka, I. Structure of the type I L-asparaginase from the hyperthermophilic archaeon Pyrococcus horikoshii at 2.16 A resolution (2005), Acta Crystallogr. Sect. D, D61, 294-301.
[Michalska 2006a] Michalska, K.; Bujacz, G.; Jaskolski, M. Crystal structure of plant asparaginase (2006), J. Mol. Biol., 360, 105-116.
[Michalska 2006b] Michalska, K.; Jaskolski, M. Structural aspects of L-asparaginases, their friends and relations (2006), Acta Biochim. Pol., 53, 627-640.
[Mishra 2006] Mishra, A. Production of L-asparaginase, an anticancer agent, from Aspergillus niger using agricultural waste in solid state fermentation (2006), Appl. Biochem. Biotechnol., 135, 33-42.
[Verma 2007] Verma, N.; Kumar, K.; Kaur, G.; Anand, S. L-asparaginase: a promising chemotherapeutic agent (2007), Crit. Rev. Biotechnol., 27, 45-62.
[Oza 2009] Oza, V.P.; Trivedi, S.D.; Parmar, P.P.; Subramanian, R.B. Withania somnifera (Ashwagandha): a novel source of L-asparaginase (2009), J. Integr. Plant Biol., 51, 201-206.
[Amena 2010] Amena, S.; Vishalakshi, N.; Prabhakar, M.; Dayanand, A.; Lingappa, K. Production, purification and characterization of L-asparaginase from Streptomyces gulbargensis (2010), Braz. J. Microbiol., 41, 173-178.
[Kumar 2010] Kumar, S.; Dasu, V.; Pakshirajan, K. Localization and production of novel L-asparaginase from Pectobacterium carotovorum MTCC 1428 (2010), Process Biochem., 45, 223-229.
[Saleem Basha 2009] Saleem Basha, N.; Rekha, R.; Komala, M.; Ruby, S. Production of extracellular anti-leukaemic enzyme L-asparaginase from marine actinomycetes by solid-state and submerged fermentation: Purification and characterisation (2009), Trop. J. Pharm. Res., 8, 353-360.
[Vidya 2012] Vidya, J.; Pandey, A. Recombinant expression and characterization of L-asparaginase II from a moderately thermotolerant bacterial isolate (2012), Appl. Biochem. Biotechnol., 167, 973-980.
[Dias 2019] Dias, F.F.G.; Santos Aguilar, J.G.D.; Sato, H.H. L-Asparaginase from Aspergillus spp. production based on kinetics, thermal stability and biochemical characterization (2019), 3 Biotech, 9, 289 .
[Shafei 2015] Shafei, M.; El-Refai, H.; Mostafa, H.; El-Refai, A.; El-Beih, F.; Easa, S.; Gomaa, S. Purification, characterization and kinetic properties of Penicillium cyclopium L-asparaginase Impact of lasparaginase on acrylamide content in potato products and its cytotoxic activity (2015), Curr. Trends Biotechnol. Pharm., 9, 132-140 .
[Mohamed 2015] Mohamed, S.A.; Elshal, M.F.; Kumosani, T.A.; Aldahlawi, A.M. Purification and characterization of asparaginase from Phaseolus vulgaris seeds (2015), Evid. Based. Complement Alternat. Med., 2015, 309214 .
[Radha 2018] Radha, R.; Arumugam, N.; Gummadi, S.N. Glutaminase free l-asparaginase from Vibrio cholerae Heterologous expression, purification and biochemical characterization (2018), Int. J. Biol. Macromol., 111, 129-138 .
[Shi 2017] Shi, R.; Liu, Y.; Mu, Q.; Jiang, Z.; Yang, S. Biochemical characterization of a novel L-asparaginase from Paenibacillus barengoltzii being suitable for acrylamide reduction in potato chips and mooncakes (2017), Int. J. Biol. Macromol., 96, 93-99 .
[Krishnapura 2016] Krishnapura, P.; Belur, P. Partial purification and characterization of L-asparaginase from an endophytic Talaromyces pinophilus isolated from the rhizomes of Curcuma amada (2016), J. Mol. Catal. B, 124, 83-91 .
[Rahimzadeh 2016] Rahimzadeh, M.; Poodat, M.; Javadpour, S.; Qeshmi, F.; Shamsipour, F. Purification, characterization and comparison between two new L-asparaginases from Bacillus PG03 and Bacillus PG04 (2016), Open Biochem. J., 10, 35-45 .
[Dash 2016] Dash, C.; Mohapatra, S.; Maiti, P. Optimization, purification, and characterization of L-asparaginase from Actinomycetales bacterium BkSoiiA (2016), Prep. Biochem. Biotechnol., 46, 1-7 .
[Dumina 2023] Dumina, M.; Zhgun, A. Thermo-L-asparaginases from the role in the viability of thermophiles and hyperthermophiles at high temperatures to a molecular understanding of their thermoactivity and thermostability (2023), Int. J. Mol. Sci., 24, 2674.